Estrone
Canis lupus familiaris, Comparative Toxicogenomics Database, MeSH D004970

Interactions in context:
- ALPI protein results in increased chemical synthesis of Estrone (PMID 1495895)
